Pathway: S-adenosylmethioninamine biosynthesis
Organism: Leishmania infantum

Class: Amine and polyamine biosynthesis

Sub-pathway: S-adenosylmethioninamine from S-adenosyl-L-methionine
Step 1 of 1: S-adenosylmethionine decarboxylase proenzyme, UniProt Q9NGA0, EC 4.1.1.50
  S-adenosyl-L-methionine + H(+) = S-adenosyl 3-(methylsulfanyl)propylamine + CO2 [RHEA:15981]
  Cofactors: pyruvate
